# AT-rich interactive domain-containing protein 4B
KEGG ortholog K19195
Symbol: ARID4B

Functional classification:
KEGG Orthology (KO) > Brite Hierarchies > Protein families: genetic information processing > Transcription factors
KEGG Orthology (KO) > Brite Hierarchies > Protein families: genetic information processing > Chromosome and associated proteins
Transcription factors > Eukaryotic type > Helix-turn-helix > ARID
Chromosome and associated proteins > Eukaryotic type > Histone modification proteins > HDAC complexes > Sin3A-HDAC complex

Genes in model organisms:
Homo sapiens (human): ARID4B
Mus musculus (house mouse): Arid4b
Drosophila melanogaster (fruit fly): htk
Caenorhabditis elegans (nematode): arid-1
Rattus norvegicus (rat): Arid4b
Danio rerio (zebrafish): arid4b

References:
Fleischer TC et al. Identification and characterization of three new components of the mSin3A corepressor complex. Mol Cell Biol 23:3456-67 (2003) doi:10.1128/MCB.23.10.3456-3467.2003
